Pathway: chorismate biosynthesis
Organism: Thermodesulfovibrio yellowstonii (strain ATCC 51303 / DSM 11347 / YP87)

Class: Metabolic intermediate biosynthesis

Sub-pathway: chorismate from D-erythrose 4-phosphate and phosphoenolpyruvate
Step 2 of 7: 3-dehydroquinate synthase, gene aroB (THEYE_A0155), UniProt B5YHI4, EC 4.2.3.4
  7-phospho-2-dehydro-3-deoxy-D-arabino-heptonate = 3-dehydroquinate + phosphate [RHEA:21968]
  Cofactors: Co(2+), Zn(2+), NAD(+)
  Location: Cytoplasm
  Evidence for the pathway: by sequence model
Step 3 of 7: 3-dehydroquinate dehydratase, gene aroD (THEYE_A1779), UniProt B5YH80, EC 4.2.1.10
  3-dehydroquinate = 3-dehydroshikimate + H2O [RHEA:21096]
  Evidence for the pathway: by sequence model
Step 4 of 7: Shikimate dehydrogenase (NADP(+)), gene aroE (THEYE_A0423), UniProt B5YJ55, EC 1.1.1.25
  shikimate + NADP(+) = 3-dehydroshikimate + NADPH + H(+) [RHEA:17737]
  Function: Involved in the biosynthesis of the chorismate, which leads to the biosynthesis of aromatic amino acids. Catalyzes the reversible NADPH linked reduction of 3-dehydroshikimate (DHSA) to yield shikimate (SA).
  Evidence for the pathway: by sequence model
Step 5 of 7: Shikimate kinase, gene aroK (THEYE_A0154), UniProt B5YHI3, EC 2.7.1.71
  shikimate + ATP = 3-phosphoshikimate + ADP + H(+) [RHEA:13121]
  Cofactors: Mg(2+)
  Location: Cytoplasm
  Function: Catalyzes the specific phosphorylation of the 3-hydroxyl group of shikimic acid using ATP as a cosubstrate.
  Evidence for the pathway: by sequence model
Step 6 of 7: 3-phosphoshikimate 1-carboxyvinyltransferase, gene aroA (THEYE_A1767), UniProt B5YH68, EC 2.5.1.19
  3-phosphoshikimate + phosphoenolpyruvate => 5-O-(1-carboxyvinyl)-3-phosphoshikimate + phosphate [RHEA:21256]
  Location: Cytoplasm
  Evidence for the pathway: by sequence model
